Organism: Homo sapiens
Source: CancerGeneCensus, tumour types germline

Members (6):
FANCA, FANCC, FANCD2, FANCE, FANCF, FANCG

Category: AML;leukaemia